A KEGG ortholog group

Functional classification:
- KEGG Orthology (KO) > Brite Hierarchies > Protein families: genetic information processing > Transcription machinery
- Transcription machinery > Prokaryotic type > Bacterial type > RNA polymerase > Sigma factors

Name of this ortholog: RNA polymerase sigma factor CnrH
KEGG ortholog K24073
Symbol: cnrH

Cross-references:
- COG: COG1595

References:
- Liesegang H et al. Characterization of the inducible nickel and cobalt resistance determinant cnr from pMOL28 of Alcaligenes eutrophus CH34. J Bacteriol 175:767-78 (1993) PMID:8380802
